Pathway figure: Met1-Ub Machinery
Paper: Met1-linked ubiquitin signalling in health and disease: inflammation, immunity, cancer, and beyond. Akhee Sabiha Jahan, et al. Cell Death Differ. 2021 Feb;28(2):473-492. PMC7862443, F2
Possible Homo sapiens genes, matched automatically to the figure's text: OTULIN, SHARPIN, UBD, CYLD, SPATA2, RING1

Caption: A The proteins involved in ‘writing’ (assembling), ‘reading’ (binding), and ‘erasing’ (disassembling) Met1-Ub signals. LUBAC, together with E1 and E2 enzymes, assembles Met1-Ub in an ATP-dependent process. The first Ub conjugated to a substrate (shown in grey) does not have a defined linkage as the lysine residue (K) is unique to the substrate. Several proteins can bind Met1-Ub signals, and these are involved in ‘interpreting’ the biochemical modification of the substrate and funnelling it into the correct cellular pathway or response. OTULIN and CYLD (in complex with SPATA2) are the best-described DUBs that disassemble Met1-Ub. OTULIN exclusively disassembles Met1-Ub whereas CYLD-SPATA2 is less specific and also disassembles Lys63-Ub and some other linkages in addition to Met1-Ub (this activity is not shown). B Domain architecture of LUBAC and associated Met1-Ub DUBs. Domain interactions are indicated by arrows. CAP-Gly, cytoskeleton-associated protein glycine-rich; IBR, in-between-RING; LDD, linear ubiquitin chain-determining domain; LTM, LUBAC-tethering motif; NZF, Npl4 zinc finger; OTU, ovarian tumour; PH, pleckstrin homology; PIM, peptide:N-glycanase/ubiquitin-associated UBA-containing or UBX-containing protein-interacting motif; PUB, peptide:N-glycanase/ubiquitin-associated UBA-containing or UBX-containing protein; RING, Really Interesting New Gene; UBA, ubiquitin-associated; UBL, ubiquitin-like; USP, Ubiquitin specific protease; Znf, Zinc finger.
